Pathway: 1-deoxy-D-xylulose 5-phosphate biosynthesis
Organism: Chlamydia trachomatis serovar D (strain ATCC VR-885 / DSM 19411 / UW-3/Cx)

Class: Metabolic intermediate biosynthesis

Sub-pathway: 1-deoxy-D-xylulose 5-phosphate from D-glyceraldehyde 3-phosphate and pyruvate
Step 1 of 1: 1-deoxy-D-xylulose-5-phosphate synthase, gene dxs (CT_331), UniProt O84335, EC 2.2.1.7
  D-glyceraldehyde 3-phosphate + pyruvate + H(+) = 1-deoxy-D-xylulose 5-phosphate + CO2 [RHEA:12605]
  Cofactors: Mg(2+), thiamine diphosphate
  Function: Catalyzes the acyloin condensation reaction between C atoms 2 and 3 of pyruvate and glyceraldehyde 3-phosphate to yield 1-deoxy-D-xylulose-5-phosphate (DXP).
  Evidence for the pathway: by sequence model
